Organism: Salmonella paratyphi C (strain RKS4594)

Sub-pathway: protein N(6)-(lipoyl)lysine from lipoate
Step 1 of 2: Lipoate-protein ligase A, gene lplA (SPC_4708), UniProt C0Q7M8, EC 6.3.1.20
  L-lysyl-[lipoyl-carrier protein] + (R)-lipoate + ATP = N(6)-[(R)-lipoyl]-L-lysyl-[lipoyl-carrier protein] + AMP + diphosphate + H(+) [RHEA:49288]
  Location: Cytoplasm
  Function: Catalyzes both the ATP-dependent activation of exogenously supplied lipoate to lipoyl-AMP and the transfer of the activated lipoyl onto the lipoyl domains of lipoate-dependent enzymes.
  Evidence for the pathway: by sequence model
Step 2 of 2: Lipoate-protein ligase A, gene lplA (SPC_4708), UniProt C0Q7M8, EC 6.3.1.20
  L-lysyl-[lipoyl-carrier protein] + (R)-lipoate + ATP = N(6)-[(R)-lipoyl]-L-lysyl-[lipoyl-carrier protein] + AMP + diphosphate + H(+) [RHEA:49288]
  Location: Cytoplasm
  Evidence for the pathway: by sequence model

Pathway: protein lipoylation via exogenous pathway (protein modification) in Salmonella paratyphi C (strain RKS4594).
